Reaction: NADH + O-[S-(2E,11Z-triacontadienoylpantetheine)-4'-phosphoryl]-L-serine residue + H(+) = O-[S-(11Z-triacontenoylpantetheine)-4'-phosphoryl]-L-serine residue + NAD(+)
Mass and charge balanced.

The same reaction in each source database:
- MetaCyc: a cis-delta11-C30:1-[acp] + NAD+ <= a trans-delta2-cis-delta11-C30:2-[acp] + NADH + H+
- ModelSEED: NADH + H+ + a trans-delta2-cis-delta11-C30:2-[acp] = NAD + a cis-delta11-C30:1-[acp]

Names: trans-delta2-cis-delta11-C30:2[acyl-carrier protein] reductase; trans-delta2-cis-delta11-C30:2[acyl-carrier protein] reductase (NADH, B-specific); RXN1G-210.c; RXN1G-210.d; enoyl-[acyl-carrier-protein] reductase (NADPH, Si-specific); meromycolic acid enoyl-[acyl-carrier-protein] reductase
EC numbers: 1.3.1.10 (enoyl-[acyl-carrier-protein] reductase (NADPH, Si-specific)); 1.3.1.118 (meromycolic acid enoyl-[acyl-carrier-protein] reductase)
Source identifiers: MetaCyc RXN1G-210, ModelSEED rxn26589, ModelSEED rxn38583
MetaNetX MNXR123505
